EC 4.2.1.124: arabidiol synthase (BRENDA)
Reaction: arabidiol = (3S)-2,3-epoxy-2,3-dihydrosqualene + H2O
Class: Lyases > Carbon-oxygen lyases > Hydro-lyases
Synonyms: At4g15340
MetaCyc pathways: (3E)-4,8-dimethylnona-1,3,7-triene biosynthesis II

Protein:
- Arabidopsis thaliana [Xiang 2006]

Substrates and products:
- (S)-squalene-2,3-epoxide + H2O -> (3S,13R)-malabarica-17,21-dien-3,14-diol (product: i.e. arabidiol. A small amount of (3S,13R)-malabarica-17-en-20,21-epoxy-3,14-diol (i.e. arabidiol 20,21-epoxide) is also observed); Arabidopsis thaliana [Xiang 2006]

Source tissue:
- seedling; Arabidopsis thaliana [Xiang 2006]

Cloning:
- expressed in Saccharomyces cerevisiae strain GIL77; Arabidopsis thaliana [Xiang 2006]

Names used:
- At4g15340; Arabidopsis thaliana [Xiang 2006]

References:
[Xiang 2006] Xiang, T.; Shibuya, M.; Katsube, Y.; Tsutsumi, T.; Otsuka, M.; Zhang, H.; Masuda, K.; Ebizuka, Y. A new triterpene synthase from Arabidopsis thaliana produces a tricyclic triterpene with two hydroxyl groups (2006), Org. Lett., 8, 2835-2838.